Organism: Homo sapiens
Source: DisGeNet, disease

Members (60):
1. ACE, ADD3, ALB, ASIC1, BBC3, BDNF, CASP3, CASP9, CAT, CCL11, CCL2, CCL3, CCL4, CCR4, CEBPB, CHRM1, CXCL10, CYCS, DIABLO, DYNLL1, EGR1, F2, F5, GPX1, HIF1A, ICAM1, IL10RB, IL12RB1, IL17A, IL17RA, IL18, IL1A, IL1B, IL1RN, IL6, JUN, MAP2K1, MAPK1, MAPK3, MMP9, MPO, MTHFR, NFKB1, NFKBIA, NOS2, PARP1, PLAT, PLAU, PTGS2, RB1
2. RELA, SELE, SOD1, SOD2, STAT3, TNF, TNFRSF1A, TNFRSF1B, TP53, UCP2

Category: Cerebral Ischemia